antimycin intermediate 2-[AntC non-ribosomal peptide synthase] (cpd48789) in ModelSEED biochemistry

formula C29H42N5O15PR2S, charge 0; SMILES *[NH2+][C@@H](COP(=O)([O-])OCC(C)(C)[C@@H](O)C(=O)NCCC(=O)NCCSC(=O)[C@H](C)OC(=O)[C@@H](NC(=O)c1cccc(NC=O)c1O)[C@@H](C)O)C(*)=O

MetaCyc Intermediate-2-AntC

Formed in:
- NADPH + H+ + antimycin intermediate 1-[AntC non-ribosomal peptide synthase] + pyruvoyl-[AntC non-ribosomal peptide synthase] <=> NADP + an [AntC non-ribosomal peptide synthase] + antimycin intermediate 2-[AntC non-ribosomal peptide synthase] (rxn57795)
Consumed in:
- H+ + a 2-carboxy-CoA + a holo [AntD polyketide synthase] + antimycin intermediate 2-[AntC non-ribosomal peptide synthase] <=> CoA + CO2 + an [AntC non-ribosomal peptide synthase] + antimycin intermediate 3-[AntD polyketide synthase] (rxn58080)